Relations of Homo sapiens EPHX2 in Comparative Toxicogenomics Database, through Pathway Commons
Gene-to-gene relations here were derived automatically, often by joining two papers through a shared chemical. They need not mean that one gene acts on the other.

EPHX2 has its expression controlled by CALY [PMID 30753204]; CARM1 [PMID 23699174]; ESR2 [PMID 20884965]; NOG [PMID 27188386]; NQO1 [PMID 21034357]; PPARA [PMID 19710929]; PRMT1 [PMID 23699174]; TGFB1.
EPHX2 is affected by 12-HETE [PMID 25600587]; 17beta-hydroxy-17-methylestra-4,9,11-trien-3-one [PMID 17152098]; 2,2',4,4'-Tetrabromodiphenyl ether [PMID 31675489]; 2,3,7,8-tetrachlorodibenzodioxine [PMID 16039398, 16054899, 21215274, 21296121]; 2,4-dibromophenyl 2,4,6-tribromophenyl ether [PMID 31675489]; 2,6-dichloroindophenol [PMID 21034357]; 3,3',5,5'-tetrabromobisphenol A [PMID 31675489]; Arsenic Trioxide [PMID 17530438]; CGP 52608 [PMID 28238834]; Heliotrine [PMID 26100227]; L-ascorbic acid [PMID 17639512]; N(alpha)-methyl-L-tryptophan [PMID 31054353]; N-Nitrosopyrrolidine [PMID 32234424]; O-methyleugenol [PMID 32234424]; Resveratrol [PMID 25436977, 26667767]; Selenium [PMID 19244175]; Senkirkine [PMID 26100227]; acrylamide [PMID 32763439]; aflatoxin B1 [PMID 20106945, 22100608, 27153756, 30849473]; benzo[a]pyrene [PMID 19889059, 20106945, 21383588, 22316170, 26238291, 27901495 and 2 more]; bezafibrate [PMID 29960002]; bis(2-ethylhexyl) phthalate [PMID 31163220]; bisphenol A [PMID 21786754, 30903817, 31601247, 31675489]; carbonyl cyanide p-trifluoromethoxyphenylhydrazone [PMID 16039398]; cerium trichloride [PMID 28954213].
EPHX2 is affected by chlorobenzene [PMID 19800902]; cisplatin [PMID 27392435]; copper(II) sulfate [PMID 19549813]; cyclosporin A [PMID 20106945, 23830897, 25562108]; cyfluthrin [PMID 31330490]; decabromodiphenyl ether [PMID 31675489]; dihydroxyacetone [PMID 32506039]; dinophysistoxin 1 [PMID 28939011]; dorsomorphin [PMID 27188386]; doxorubicin [PMID 29803840]; ebselen; fenofibrate [PMID 29960002]; fulvestrant [PMID 31601247]; gemfibrozil [PMID 29960002]; genistein [PMID 20884965]; hydrogen peroxide [PMID 20044591]; indirubin-3'-monoxime [PMID 18958680]; leflunomide [PMID 28988120]; lipopolysaccharide [PMID 26667767]; methylmercury chloride [PMID 23103053, 28001369, 29581082]; naphthalene [PMID 20500019]; nickel atom [PMID 24768652]; ozone [PMID 27206323]; p-chloromercuribenzoic acid [PMID 26272509, 27188386]; paracetamol [PMID 29067470, 29246445].
EPHX2 is affected by paraquat [PMID 35182771]; perfluorononanoic acid [PMID 32588087]; phenobarbital [PMID 28541575]; phenylmercury acetate [PMID 26272509, 27188386]; pirinixic acid [PMID 19710929, 29960002]; pyrrolizidine alkaloid [PMID 26100227]; quercetin [PMID 17639512]; senecionine [PMID 26100227]; silicon dioxide [PMID 25895662]; sodium arsenite [PMID 23699174, 28229933, 28589171, 37682722]; troglitazone [PMID 19631733, 21515302, 28973697]; urethane [PMID 28818685]; valproic acid [PMID 17381134, 23179753, 29154799]; zinc pyrithione [PMID 21424779]; zoledronic acid [PMID 24714768, 28871336].
EPHX2 is in a complex with RORA.